# PLC-gamma-2-SLP-76-Lyn-Grb2 complex

Organism: Homo sapiens

## Subunits
Growth factor receptor-bound protein 2 (GRB2, UniProt P62993). Isoform GRB3-3 does not bind to phosphorylated epidermal growth factor receptor (EGFR) but inhibits EGF-induced transactivation of a RAS-responsive element. Isoform GRB3-3 acts as a dominant negative protein over GRB2 and by suppressing proliferative signals, may trigger active programmed cell death
Lymphocyte cytosolic protein 2 (LCP2, UniProt Q13094)
Tyrosine-protein kinase Lyn (LYN, UniProt P07948), EC 2.7.10.2
1-phosphatidylinositol 4,5-bisphosphate phosphodiesterase gamma-2 (PLCG2, UniProt P16885), EC 3.1.4.11. The production of the second messenger molecules diacylglycerol (DAG) and inositol 1,4,5-trisphosphate (IP3) is mediated by activated phosphatidylinositol-specific phospholipase C enzymes. It is a crucial enzyme in transmembrane signaling.